MNXR145738: Mucolactone isomerase

Reaction: Mucolactone = (4,5-dihydro-5-oxofuran-2-yl)-acetate
Not balanced or not checked.
EC numbers: 5.3.3.4 (muconolactone Delta-isomerase)

The same reaction in each source database:
- BiGG MUCLI (Mucolactone isomerase): 5-Oxo-4,5-dihydrofuran-2-acetate = Mucolactone
